Pathway figure: Modulation of PI3K/AKT/TORC1 signaling pathway and AMPK activity downstream of M2 mAChR activation by APE or N8 in U251 and GB7 cell lines
Paper: M2 Muscarinic Receptor Stimulation Induces Autophagy in Human Glioblastoma Cancer Stem Cells via mTOR Complex-1 Inhibition. Claudia Guerriero, et al. Cancers (Basel). 2024 Jan;16(1). PMC10778261, F8
Possible Homo sapiens genes, matched automatically to the figure's text: MTOR, ULK1, PDK1

Caption: Schematic representation of the modulation of PI3K/AKT/TORC1 signaling pathway and AMPK activity downstream of M2 mAChR activation by APE or N8 in U251 and GB7 cell lines. Green and blue arrows indicate the modulation of the corresponding protein after treatment with APE and N8, respectively
